arsenic disulfide
Rattus norvegicus, Comparative Toxicogenomics Database, MeSH C058317

Arsenic disulfide results in decreased expression of protein:
- Grin1, Slc1a2 (PMID 24865513)

Arsenic disulfide results in increased activity of protein:
- Glul (PMID 24865513)

Arsenic disulfide results in increased expression of mRNA:
- Grin2a (PMID 24865513)

Arsenic disulfide results in increased expression of protein:
- Grin2a (PMID 24865513)

Arsenic disulfide results in decreased expression of mRNA:
- Slc1a2 (PMID 24865513)

Interactions in context:
- arsenic disulfide inhibits the reaction [Lipopolysaccharides results in increased expression of IL1B mRNA] (PMID 21438402)
- arsenic disulfide inhibits the reaction [Lipopolysaccharides results in increased secretion of IL1B mRNA] (PMID 21438402)
- arsenic disulfide inhibits the reaction [Lipopolysaccharides results in increased expression of NOS2 mRNA] (PMID 21438402)
- arsenic disulfide inhibits the reaction [Lipopolysaccharides results in increased expression of NOS2 protein] (PMID 21438402)
- arsenic disulfide inhibits the reaction [Lipopolysaccharides results in increased expression of PTGS2 mRNA] (PMID 21438402)
- arsenic disulfide inhibits the reaction [Lipopolysaccharides results in increased expression of TNF mRNA] (PMID 21438402)
- arsenic disulfide inhibits the reaction [Lipopolysaccharides results in increased secretion of TNF mRNA] (PMID 21438402)

Effects on cell and tissue processes:
- arsenic disulfide affects glutamate metabolic process, in CA1 Region, Hippocampal (PMID 24865513)
- arsenic disulfide results in increased glutaminase activity, in Hippocampus (PMID 24865513)
